A drug

[Properties]
Formula: C7H15Cl2N2O2P
Exact mass: 260.0248
Mol weight: 261.08

[Efficacy]
Antineoplastic, Alkylating agent

[Targets]
DNA

[Metabolism]
Enzyme: CYP2B6; CYP2A6, CYP2C8, CYP2C9, CYP3A4

[Class]
Antineoplastic
DG01677  Alkylating agent
DG01678  Nitrogen mustard analog
DG01720  Isophosphoramide mustard analog
Metabolizing enzyme substrate
DG01638  CYP2A6 substrate
DG02919  CYP2B6 substrate
DG02918  CYP2C8 substrate
DG01642  CYP2C9 substrate
DG01633  CYP3A/CYP3A4 substrate
DG02913  CYP3A4 substrate

Name of this drug: Cyclophosphamide (INN)
KEGG drug D07760
Also called: Cytoxan (TN)

[Classification]
Anatomical Therapeutic Chemical (ATC) classification > L ANTINEOPLASTIC AND IMMUNOMODULATING AGENTS > L01 ANTINEOPLASTIC AGENTS > L01A ALKYLATING AGENTS > L01AA Nitrogen mustard analogues > L01AA01 Cyclophosphamide
Drug groups > Antineoplastic > DG01677  Alkylating agent > DG01678  Nitrogen mustard analog > DG01720  Isophosphoramide mustard analog > DG00675  Cyclophosphamide
Drug groups > Metabolizing enzyme substrate > DG01638  CYP2A6 substrate > DG00675  Cyclophosphamide
Drug groups > Metabolizing enzyme substrate > DG02919  CYP2B6 substrate > DG00675  Cyclophosphamide
Drug groups > Metabolizing enzyme substrate > DG02918  CYP2C8 substrate > DG00675  Cyclophosphamide
Drug groups > Metabolizing enzyme substrate > DG01642  CYP2C9 substrate > DG00675  Cyclophosphamide
Drug groups > Metabolizing enzyme substrate > DG01633  CYP3A/CYP3A4 substrate > DG02913  CYP3A4 substrate > DG00675  Cyclophosphamide
Drug metabolizing enzymes and transporters [br08309.html] > Drug metabolizing enzymes
Prodrugs [br08324.html]

[Comment]
Active form of prodrug: 4-Hydroxycyclophosphamide
Same as: C07888
ATC code: L01AA01
Chemical structure group: DG00675
Product (DG00675): D00287<JP/US>

[Cross-references]
CAS: 50-18-0
PubChem: 51092052
ChEBI: 4027
LigandBox: D07760
J-GLOBAL: J2.793F
